Pathway: betaine biosynthesis via glycine pathway
Organism: Parasynechococcus marenigrum (strain WH8102)

Class: Amine and polyamine biosynthesis

Sub-pathway: betaine from glycine
Step 1 of 3: Glycine/sarcosine N-methyltransferase, gene bsmA (SYNW1914), UniProt Q7U4Z8, EC 2.1.1.156
  glycine + 2 S-adenosyl-L-methionine => N,N-dimethylglycine + 2 S-adenosyl-L-homocysteine + 2 H(+) [RHEA:32463] PMID:17019606
  glycine + S-adenosyl-L-methionine => sarcosine + S-adenosyl-L-homocysteine + H(+) [RHEA:19937] PMID:17019606
  sarcosine + S-adenosyl-L-methionine => N,N-dimethylglycine + S-adenosyl-L-homocysteine + H(+) [RHEA:15453] PMID:17019606
  Function: Catalyzes the methylation of glycine and sarcosine to sarcosine and dimethylglycine, respectively, with S-adenosylmethionine (AdoMet) acting as the methyl donor. It has strict specificity for glycine and sarcosine as the methyl group acceptors.
  Evidence for the pathway: curator inference (PMID:17019606)
Step 2 of 3: Glycine/sarcosine N-methyltransferase, gene bsmA (SYNW1914), UniProt Q7U4Z8, EC 2.1.1.156
  glycine + 2 S-adenosyl-L-methionine => N,N-dimethylglycine + 2 S-adenosyl-L-homocysteine + 2 H(+) [RHEA:32463] PMID:17019606
  glycine + S-adenosyl-L-methionine => sarcosine + S-adenosyl-L-homocysteine + H(+) [RHEA:19937] PMID:17019606
  sarcosine + S-adenosyl-L-methionine => N,N-dimethylglycine + S-adenosyl-L-homocysteine + H(+) [RHEA:15453] PMID:17019606
  Evidence for the pathway: curator inference (PMID:17019606)
Step 3 of 3: Dimethylglycine N-methyltransferase, gene bsmB (SYNW1913), UniProt Q7U4Z9, EC 2.1.1.161
  N,N-dimethylglycine + S-adenosyl-L-methionine => glycine betaine + S-adenosyl-L-homocysteine + H(+) [RHEA:10072] PMID:17019606
  Evidence for the pathway: curator inference (PMID:17019606)
